MNXR172280: glucan 1,4-alpha-glucosidase

Reaction: 2 beta-D-glucose (MNXM1364060) = 2-alpha-D-glucosyl-D-glucose (MNXM736547) + H2O (WATER)
Mass and charge balanced.
Compounds:
- beta-D-glucose (MNXM1364060; chebi:15903), C6H12O6, charge 0, SMILES OC[C@H]1O[C@@H](O)[C@H](O)[C@@H](O)[C@@H]1O
- 2-alpha-D-glucosyl-D-glucose (MNXM736547; chebi:33020), C12H22O11, charge 0, SMILES O=C[C@H](O[C@H]1O[C@H](CO)[C@@H](O)[C@H](O)[C@H]1O)[C@@H](O)[C@H](O)[C@H](O)CO
- H2O (WATER; mnx:WATER), H2O, charge 0, SMILES [H]O[H]
EC numbers: 3.2.1.3 (glucan 1,4-alpha-glucosidase)

The same reaction in each source database:
- SABIO-RK 14408: H2O + Kojibiose = 2 beta-D-Glucose
